A compound

[Properties]
Formula: C30H20O9
Exact mass: 524.1107
Mol weight: 524.47

[Classification]
Dietary phytochemicals [br08012.html] > Other phytochemicals

Name of this compound: Sennidin C
KEGG compound C22592

[Cross-references]
PubChem: 497619951
